large subunit ribosomal protein L44e
KEGG ortholog K02929
Symbol: RP-L44e, RPL44

[Pathways]
- Ribosome (map03010)
- Coronavirus disease - COVID-19 (map05171)

[Functional classification]
- KEGG Orthology (KO) > Brite Hierarchies > Protein families: genetic information processing > Ribosome
- Ribosome > Ribosomal proteins > Eukaryotes > Large subunit
- Ribosome > Ribosomal proteins > Archaea > Large subunit
- Ribosomal proteins [br01610.html] > Ribosomal proteins in prokaryotes and eukaryotes

[Genes in model organisms]
- Homo sapiens (human): RPL36A-HNRNPH2, RPL36AL, RPL36A
- Mus musculus (house mouse): Gm13194, Rpl36a, Rpl36al
- Drosophila melanogaster (fruit fly): RpL36A
- Caenorhabditis elegans (nematode): rpl-36.A
- Saccharomyces cerevisiae (budding yeast): RPL42B, RPL42A
- Arabidopsis thaliana (thale cress): AT3G23390, AT4G14320
- Rattus norvegicus (rat): 100910180, 100910714, 103693494, 103693700, Rpl36a, Rpl36al2, Rpl36al-ps5, Rpl36al1
- Danio rerio (zebrafish): rpl36a
- Schizosaccharomyces pombe (fission yeast): rpl42
- Oryza sativa japonica (Japanese rice): 107276598, 107276599, 107281656, 4343124, 4343416, 9266960, 9271813

[Cross-references]
- COG: COG1631
- GO: 0022625

[References]
- Odintsova TI et al. Characterization and analysis of posttranslational modifications of the human large cytoplasmic ribosomal subunit proteins by mass spectrometry and Edman sequencing. J Protein Chem 22:249-58 (2003) doi:10.1023/a:1025068419698
